Organism: Homo sapiens

Regulation collected from pathway and interaction resources:
- AKT1 (RAC-alpha serine/threonine-protein kinase) activates [this gene product] [HPRD, HPRD-phos, InnateDB, PhosphoPoint, PhosphoSite, SIGNOR, SPIKE, iPTMnet, phosphoELM; PMID 12808093, 17287340, 18212344, 18452278, 18578522, 18669648, 18767875, 19413330, 19651622, 19664995, 20068231, 20166139, 9721757, 17227770, 17700518, 21285289, 25416196, 30569123, 32047549, 34615962, 16189514]
- CAMK2G (Calcium/calmodulin-dependent protein kinase type II subunit gamma) acts on [this gene product] [HPRD, HPRD-phos, PhosphoPoint, PhosphoSite, SIGNOR, Sparser, iPTMnet, phosphoELM; PMID 12808093, 17287340, 18212344, 18452278, 18578522, 18669648, 18767875, 19413330, 19651622, 19664995, 20068231, 20166139, 9721757, 20032303, 24657708, 27317964]
- MAPK1 (Mitogen-activated protein kinase 1) acts on [this gene product] [HINT, HPRD, HuRI, InnateDB, IntAct, Lit-BM-17, PhosphoPoint, SPIKE; PMID 11702783, 17255949, 22213050, 23575685, 33961781, 32296183]
- PRKCA (Protein kinase C alpha type) inhibits [this gene product] [HPRD, HPRD-phos, PhosphoPoint, PhosphoSite, SIGNOR, iPTMnet, phosphoELM; PMID 17287340, 19651622, 20068231, 9721757, 15917297]
- MAPK3 (Mitogen-activated protein kinase 3) acts on [this gene product] [HINT, HPRD, HuRI, InnateDB, IntAct, Lit-BM-17, PhosphoPoint; PMID 11702783, 33961781, 21900206, 32296183]
- CAMK2A (Calcium/calmodulin-dependent protein kinase type II subunit alpha) activates [this gene product] [PhosphoPoint, PhosphoSite, SIGNOR, iPTMnet; PMID 12808093, 9721757, 15916534]
- RPS6KA3 (Ribosomal protein S6 kinase alpha-3) acts on [this gene product] [HINT, HPRD, NetworKIN, PhosphoPoint; PMID 12796492, 22213050, 17570479]
- CAMK2B (Calcium/calmodulin-dependent protein kinase type II subunit beta) acts on [this gene product] [PhosphoPoint, PhosphoSite; PMID 12808093, 9721757]
- CAMK2D (Calcium/calmodulin-dependent protein kinase type II subunit delta) acts on [this gene product] [PhosphoPoint, PhosphoSite; PMID 12808093, 9721757]
- HTRA2 (Serine protease HTRA2, mitochondrial) inhibits [this gene product] [HPRD, SIGNOR; PMID 15328349]
- MYC (Myc proto-oncogene protein) inhibits [this gene product] [SPIKE; PMID 17093053]
- PRKCB (Protein kinase C beta type) acts on [this gene product] [HPRD, NetworKIN, PhosphoSite, phosphoELM; PMID 17570479]
- Signalling regulators without a cited paper, each acts on [this gene product]: PDK1, PRKCD, PRKCE, PRKCG [HPRD, PhosphoSite, phosphoELM]; PRKAA2 [iPTMnet]
- Signalling regulators without a cited paper, each activates [this gene product]: TP73 [Wang]
- HNF4A (Hepatocyte nuclear factor 4-alpha) represses transcription of [this gene product] [ExTRI, GEREDB, NTNU.Curated; PMID 18765665, 20396999]
- AR (Androgen receptor) regulates transcription of [this gene product] [HTRIdb; PMID 20610535]
- NR2F2 (COUP transcription factor 2) induces transcription of [this gene product] [ExTRI, NTNU.Curated; PMID 18765665]
- PPARG (Peroxisome proliferator-activated receptor gamma) represses transcription of [this gene product] [ExTRI, NTNU.Curated; PMID 23105093]
- RUNX3 (Runt-related transcription factor 3) represses transcription of [this gene product] [SIGNOR, TRRUST, DoRothEA confidence D; PMID 17956589]
- hsa-miR-212-3p targets the mRNA of [this gene product] [miRDeathDB, miRTarBase, ncRDeathDB; PMID 20388802]
- hsa-miR-212-5p targets the mRNA of [this gene product] [miRDeathDB, ncRDeathDB; PMID 20388802]
- Phosphorylation at Ser104 by PRKCA [HPRD, KEA, PhosphoSite, SIGNOR, phosphoELM; PMID 17287340, 19651622, 20068231, 9721757, 15917297]; PRKCB [HPRD, KEA, PhosphoSite, phosphoELM; PMID 17570479]; PRKCG [HPRD, PhosphoSite, phosphoELM]; PRKCD [HPRD, PhosphoSite, phosphoELM]; PRKCE [HPRD, PhosphoSite, phosphoELM]
- Phosphorylation at Ser116 by CAMK2G [HPRD, KEA, PhosphoSite, SIGNOR, Sparser, phosphoELM; PMID 12808093, 17287340, 18212344, 18452278, 18578522, 18669648, 18767875, 19413330, 19651622, 19664995, 20068231, 20166139, 9721757, 20032303, 24657708, 27317964]; AKT1 [HPRD, KEA, PhosphoSite, SIGNOR, phosphoELM; PMID 12808093, 17287340, 18212344, 18452278, 18578522, 18669648, 18767875, 19413330, 19651622, 19664995, 20068231, 20166139, 9721757]; CAMK2A [KEA, SIGNOR; PMID 12808093, 9721757, 15916534]; CAMK2B [KEA; PMID 12808093, 9721757]; CAMK2D [KEA; PMID 12808093, 9721757]; PDK1 [HPRD, PhosphoSite, phosphoELM]
- Binding partners, no direction known: ABCD4 [HPRD, SPIKE; PMID 16169070]; AK9 [HPRD, SPIKE; PMID 16169070]; FADD [DeathDomain, HPRD, SPIKE; PMID 10442631, 10493725, 22179576, 16189514]; L1CAM [HPRD, SPIKE; PMID 16169070]; LUC7L2 [HPRD, SPIKE; PMID 16169070]; PANK4 [HPRD, SPIKE; PMID 16169070]; PLD1 [HINT, HPRD, Lit-BM-17; PMID 10926929, 24710276, 18541525]

Intercellular roles and location: intracellular
SignaLink pathways: Receptor tyrosine kinase

Target: PEA15
Identifier: Q15121
Protein name: Astrocytic phosphoprotein PEA-15